Reaction: UDP + H(+) + 17-alpha-(N-acetyl-alpha-D-glucosaminyl)estradiol 3-D-glucuronoside = UDP-N-acetyl-alpha-D-glucosamine + estradiol-17-alpha-3-D-glucuronoside
Mass and charge balanced.
Compounds:
- UDP (MNXM1102128; chebi:58223), C9H11N2O12P2, charge -3, SMILES O=C1C=CN([C@@H]2O[C@H](COP(=O)([O-])OP(=O)([O-])[O-])[C@@H](O)[C@H]2O)C(=O)N1
- H(+) (MNXM1; mnx:PROTON), H, charge 1, SMILES [H+]
- 17-alpha-(N-acetyl-alpha-D-glucosaminyl)estradiol 3-D-glucuronoside (MNXM730920; metacycM:ALPHA-N-ACETYL-ETCETERA-ESTRADIOL-GLUCUR), C32H44NO13, charge -1, SMILES CC(=O)N[C@H]1[C@@H](O[C@@H]2CC[C@H]3[C@@H]4CCC5=C(C=CC(O[C@H]6O[C@H](C(=O)[O-])[C@@H](O)[C@H](O)[C@H]6O)=C5)[C@H]4CC[C@]23C)O[C@H](CO)[C@@H](O)[C@@H]1O
- UDP-N-acetyl-alpha-D-glucosamine (MNXM1104529; chebi:57705), C17H25N3O17P2, charge -2, SMILES CC(=O)N[C@H]1[C@@H](OP(=O)([O-])OP(=O)([O-])OC[C@H]2O[C@@H](N3C=CC(=O)NC3=O)[C@H](O)[C@@H]2O)O[C@H](CO)[C@@H](O)[C@@H]1O
- estradiol-17-alpha-3-D-glucuronoside (MNXM735926; metacycM:ESTRADIOL-ETCETERA-GLUCURONOSIDE), C24H31O8, charge -1, SMILES C[C@]12CC[C@@H]3C4=C(C=C(O[C@H]5O[C@H](C(=O)[O-])[C@@H](O)[C@H](O)[C@H]5O)C=C4)CC[C@H]3[C@@H]1CC[C@H]2O

The same reaction in each source database:
- MetaCyc: UDP-N-acetyl-alpha-D-glucosamine + estradiol-17-alpha-3-D-glucuronoside => 17-alpha-(N-acetyl-alpha-D-glucosaminyl)estradiol 3-D-glucuronoside + UDP + H+
- ModelSEED: UDP-N-acetylglucosamine + Estradiol-17alpha 3-D-glucuronoside = UDP + 17alpha-(N-Acetyl-D-glucosaminyl)-estradiol 3-D-glucuronoside

Names: UDP-N-acetyl-D-glucosamine:estradiol-17alpha-3-D-glucuronoside 17alpha-N-acetylglucosaminyltransferase; 17alpha-N-acetylglucosaminyltransferase; R04451; UDP-N-acetyl-D-glucosamine:estradiol-17alpha-3-D-glucuronoside; hydroxy steroid acetylglucosaminyltransferase; steroid N-acetylglucosaminyltransferase; steroid acetylglucosaminyltransferase; uridine diphosphoacetylglucosamine-steroid acetylglucosaminyltransferase
EC numbers: 2.4.1.39 (steroid N-acetylglucosaminyltransferase)
Source identifiers: MetaCyc 2.4.1.39-RXN, ModelSEED rxn03076
MetaNetX MNXR148740
